Nitrogen Metabolism in Escherichia coli O157:H7 str. EDL933
Subsystem of iZ_1308, a genome-scale metabolic model of Escherichia coli O157:H7 str. EDL933. It holds 10 reactions and 15 genes.

- Allantoin + H2O → Allantoate + H+ in the cytosol. Allantoinase (EC 3.5.2.5), encoded by Z0666.
- Cyanate + 3 H+ + Bicarbonate → 2 CO2 + Ammonium in the cytosol. Cyanate aminohydrolase (EC 4.2.1.104), encoded by cynS.
- Nitrate [periplasm] + Ubiquinol-8 [cytosol] → H2O [periplasm] + Nitrite [periplasm] + Ubiquinone-8 [cytosol]. Nitrate reductase (Ubiquinol-8), encoded by (napB and napA) and napC and napG and napH.
- 2 H+ [periplasm] + Nitrite [periplasm] + 3 Ubiquinol-8 [cytosol] → 2 H2O [periplasm] + Ammonium [periplasm] + 3 Ubiquinone-8 [cytosol]. Nitrite Reductase (Ubiquinole-8, periplasm), encoded by nrfA and nrfB and nrfC and nrfD.
- 2 H+ [periplasm] + 3 Menaquinol 8 [cytosol] + Nitrite [periplasm] → 2 H2O [periplasm] + 3 Menaquinone 8 [cytosol] + Ammonium [periplasm]. Nitrite Reductase (Menaquinole-8, periplasm), encoded by nrfA and nrfB and nrfC and nrfD.
- Menaquinol 8 [cytosol] + Nitrate [periplasm] → H2O [periplasm] + Menaquinone 8 [cytosol] + Nitrite [periplasm]. Nitrate reductase (Menaquinol-8) (periplasm) (EC 1.7.99.4), encoded by (napB and napA) and napC.
- NADH + 2 Nitric oxide + 2 O2 → H+ + NAD+ + 2 Nitrate in the cytosol. Nitric oxide dioxygenase (EC 1.14.12.17), encoded by hmpA.
- NADPH + 2 Nitric oxide + 2 O2 → H+ + NADP+ + 2 Nitrate in the cytosol. Nitric oxide dioxygenase (EC 1.14.12.17), encoded by hmpA.
- H+ + NADH + 2 Nitric oxide → H2O + Nitrous oxide + NAD+ in the cytosol. NADH:flavorubredoxin oxidoreductase (EC 1.7.1.14), encoded by Z4018 and ygbD.
- H2O + 2 H+ + (-)-Ureidoglycolate → CO2 + Glyoxylate + 2 Ammonium in the cytosol. Ureidoglycolate hydrolase (EC 3.5.3.19, 3.5.1.116), encoded by ybbT.

Genes: Z0666, cynS, napB, napA, napC, napG, napH, hmpA, nrfA, nrfB, nrfC, nrfD, Z4018, ygbD, ybbT